Glycolysis in Trachemys scripta elegans (Red-eared slider turtle) (Emys elegans)

Class: Carbohydrate degradation

Sub-pathway: pyruvate from D-glyceraldehyde 3-phosphate
Step 4 of 5: Alpha-enolase, UniProt Q9W7L1, EC 4.2.1.11
  (2R)-2-phosphoglycerate = phosphoenolpyruvate + H2O [RHEA:10164]
  Cofactors: Mg(2+)
  Location: Cytoplasm
